OptFlux repository model iMA871: Methylglyoxal bypass
Organism: an organism that the file does not name
7 reactions and 7 genes.

reaction | equation | compartment | EC | gene rule | PMID
chemical reaction | D-Glyceraldehyde 3-phosphate_C3H7O6P → Orthophosphate_H3O4P + Methylglyoxal_C3H4O2 | cytoplasm | - | - | -
D-Lactaldehyde dehydrogenase (Methylglyoxal reductase) (MGR I) | Methylglyoxal_C3H4O2 + NADPH_C21H30N7O17P3 ⇌ D-Lactaldehyde + NADP(+)_C21H28N7O17P3 | cytoplasm | 1.1.1.78 | - | -
Lactaldehyde dehydrogenase | H2O_H2O + D-Lactaldehyde + NAD(+)_C21H27N7O14P2 → NADH_C21H29N7O14P2 + D-Lactate | cytoplasm | 1.2.1.22 | - | -
D-lactate dehydrogenase | D-Lactate + NAD(+)_C21H27N7O14P2 ⇌ Pyruvate_C3H4O3 + NADH_C21H29N7O14P2 | cytoplasm | 1.1.1.28 | g51812 | -
Lactoylglutathione lyase (glyoxylase I) | Methylglyoxal_C3H4O2 + Glutathione_C10H17N3O6S ⇌ S-D-Lactoylglutathione | cytoplasm | 4.4.1.5 | (g37996 or g38904) or g52241 | -
Hydroxyacylglutathione hydrolase (glyoxylase II) | H2O_H2O + S-D-Lactoylglutathione → D-Lactate + Glutathione_C10H17N3O6S | cytoplasm | 3.1.2.6 | (g214187 or g48052) or g184532 | -
Methylglyoxal synthase or non-enzymatic | Glycerone phosphate_C3H7O6P → Orthophosphate_H3O4P + Methylglyoxal_C3H4O2 | cytoplasm | 4.2.3.3 | - | -